AGT (angiotensinogen (serpin peptidase inhibitor, clade A, member 8))
Signalling relations curated in SPIKE. Organism: Homo sapiens.

Upstream: HNF4A regulates (effect not stated) AGT by transcription regulation [Yanai 1999, PMID 10574924]
Interacts with: GRB2 (Y2H) [PMID 18624398]; AGTR1 (IP) [PMID 16189514]; EWSR1 (IP) [PMID 16189514, 16713569]; DNPEP (IP) [PMID 16189514]; PRG2 (IP) [PMID 16189514]